Relations of Homo sapiens NFKBIA in Comparative Toxicogenomics Database, through Pathway Commons
Gene-to-gene relations here were derived automatically, often by joining two papers through a shared chemical. They need not mean that one gene acts on the other.

NFKBIA changes the state of BID [PMID 12393170, 16024638, 21347231]; MAPK14 [PMID 22342292]; NFKB1 [PMID 12675310]; PTK2 [PMID 16024638]; RELA [PMID 12675310].
NFKBIA controls expression of BAG3 [PMID 22020323]; BCL2 [PMID 17029595]; CCN2 [PMID 17965732]; CXCL1 [PMID 17999991]; CXCL2 [PMID 17999991]; CXCL8 [PMID 10072544, 10521501, 12393170, 21220698]; EGR1 [PMID 22561171]; FAS [PMID 15382040]; HMOX1 [PMID 22342292]; IL1B [PMID 10072544]; IL1RN [PMID 10072544]; IL6 [PMID 10072544]; NFKB1 [PMID 17029595]; PDGFB [PMID 22004089]; PTGS2 [PMID 24085292]; SAT1 [PMID 16637064]; TNF [PMID 10072544]; TNFRSF10A [PMID 16024638]; TNFRSF1A [PMID 10072544]; TNFRSF1B [PMID 10072544].
NFKBIA has its expression controlled by CAV1 [PMID 35349355]; CD28 [PMID 20363256]; CNR2 [PMID 10821843]; CYLD [PMID 21109933]; ESR2 [PMID 19059307]; FN1; GPER1 [PMID 19153601]; HLA-B [PMID 36423715]; IFNG [PMID 19549798, 21878375, 34673087]; IL1B [PMID 11835394, 21878375]; INS [PMID 28628672, 33476690]; KLF5 [PMID 30639269]; MAVS [PMID 27183587]; MIR145 [PMID 30639269]; MIR300 [PMID 31048002]; NAT10 [PMID 35877022]; NLRP10 [PMID 29501574]; PPARG [PMID 22124178]; RIGI [PMID 27183587]; TF [PMID 33476690]; TLR4 [PMID 34673087]; TNF [PMID 15899819, 19549798, 21878375, 30096344, 32035082].
NFKBIA has its state changed by ACE2 [PMID 26862037]; ADH1B [PMID 10799556, 15499379]; ADH1C [PMID 10799556, 15138216]; ADH4 [PMID 10799556, 19182438]; ADIPOQ; AGT; AKR1C3 [PMID 21347231, 21910479]; AKR7A2 [PMID 21347231, 21910479]; ALB [PMID 11961005, 21347231]; ALDH2 [PMID 10799556, 10940605]; ALOX5 [PMID 10698703, 21347231]; AOC3 [PMID 16081681, 21347231]; APP [PMID 12192006, 21347231, 24276282]; ATP7A [PMID 21347231, 29058724]; AURKA [PMID 7479976, 7739562, 7796813, 7878466, 8550590, 8649784 and 110 more]; BAG1 [PMID 20858459]; BID [PMID 15687330]; CA1 [PMID 17029595, 23720494]; CAT [PMID 7491977, 9825118, 10873158, 11297530, 11641398, 18930813 and 8 more]; CBR1 [PMID 25818598]; CCL2 [PMID 11356643]; CGA [PMID 10799556, 22285649]; CSF2 [PMID 21347231, 37871686]; CXCL12; CXCL8.
NFKBIA has its state changed by CYP1A1 [PMID 21347231, 25061110]; CYP1A2 [PMID 21347231, 25061110]; CYP1B1 [PMID 15322261, 19666078]; CYP2C9 [PMID 21347231, 25061110]; CYP2D6 [PMID 21347231, 25061110]; CYP2E1 [PMID 10799556, 18845238, 21347231, 25061110]; CYP3A4 [PMID 21347231, 25061110]; CYP4A11 [PMID 21347231, 25061110]; DCXR [PMID 21347231, 28595002]; EGF [PMID 1502195, 17029595]; ERN1 [PMID 27323860]; FKBP5 [PMID 15571967]; GNRHR [PMID 12574206]; GPX1 [PMID 8824885, 21347231]; GSK3B [PMID 24085292]; HDAC9 [PMID 36322813]; HMGB1; HNRNPD [PMID 21135123]; HOXA-AS2 [PMID 32048402]; HSPA1B [PMID 16513158, 17029595]; HTN3 [PMID 18975018, 21347231]; IAPP [PMID 21347231, 23793354]; IFNA1 [PMID 16005709, 17029595]; IFNA13 [PMID 16005709, 17029595]; IFNG [PMID 17029595, 19306086, 19549798, 21347231, 24518246, 34673087].
NFKBIA has its state changed by IGF1 [PMID 21347231, 22843358]; IKBKB [PMID 7479976, 7739562, 7796813, 7878466, 8550590, 8601309 and 151 more]; IL13 [PMID 21347231, 24518246]; IL1A [PMID 1502195, 9278552, 17029595]; IL1B [PMID 1502195, 10802230, 14652683, 17029595, 21347231]; IL4 [PMID 15698409, 23688403]; IL6 [PMID 16513158, 17029595, 20471814, 21333594]; INS [PMID 21347231, 22031853, 26806094]; KPNA4 [PMID 34427876]; LEP [PMID 10965932, 17029595]; LINC00943 [PMID 34427876]; LTA; MAP1LC3B [PMID 24085292]; MAP3K14 [PMID 7479976, 7739562, 7796813, 7878466, 8550590, 8649784 and 110 more]; MAPK8 [PMID 22171160]; MCOLN1 [PMID 17029595, 20864526]; MEG3 [PMID 32057180]; MIR106B [PMID 32048402]; MIR142 [PMID 34427876]; MIR146A [PMID 30090394]; MIR182 [PMID 17029595, 22045813]; MIR183 [PMID 17029595, 22045813]; MIR96 [PMID 17029595, 22045813]; MRAS [PMID 11943669]; NBDY [PMID 17029595, 23720494].
NFKBIA has its state changed by NFKB1 [PMID 20143454]; NGB [PMID 17029595, 19154338]; NLRC5 [PMID 26806094]; NQO1 [PMID 9343371, 15044633, 21347231]; POR [PMID 20561902, 21215309, 21347231, 25061110, 27558805, 29058724]; PPCDC [PMID 17029595, 23720494]; PRDX1 [PMID 21347231]; PRKCD [PMID 15280372, 21347231, 25523949]; PRNP [PMID 17112476, 21347231]; PSEN1 [PMID 17029595, 21239495]; PTGER1 [PMID 22188298]; RELA [PMID 16288038]; S100B; SIRT4 [PMID 24603126]; SIRT6 [PMID 21347231, 36356655]; SLC11A2 [PMID 17029595, 19306086]; SLC30A1 [PMID 17029595, 18615482]; SLC30A2 [PMID 17029595, 17065149, 17126599, 17349999, 19494234, 19496757]; SLC30A3 [PMID 17029595, 17349999]; SLC30A5 [PMID 17029595, 17234632]; SLC30A8 [PMID 16984975, 17029595]; SLC39A1 [PMID 11301334, 12888280, 14525987, 15322118, 17029595, 17126599 and 1 more]; SLC39A4 [PMID 12801924, 14709598, 15322118, 17029595, 17126599, 17202136]; SLC39A6 [PMID 12839489, 17029595, 17126599, 18272141]; SLC39A8 [PMID 17029595, 18390834].
NFKBIA has its state changed by SLC45A4 [PMID 21347231, 29058724]; SNCA [PMID 21347231]; SOD1 [PMID 8824885, 21347231]; SOD2 [PMID 10464329, 11297530, 12538496, 16162655, 16910777, 18930813 and 5 more]; TGFB1; TLR4 [PMID 36350155]; TNF [PMID 7532385, 7534305, 9374527, 10802230, 12723939, 12883408 and 8 more]; TNFSF10 [PMID 19261616, 19509267]; TP53 [PMID 18779317]; TRPM7 [PMID 17029595, 30770447]; TRPV5 [PMID 17029595, 23968883]; TRPV6 [PMID 17029595, 21146870]; USP15 [PMID 24068670]; USP18 [PMID 33930521]; VDR [PMID 18515093, 31472180]; VEGFA [PMID 21347231, 31162603].
NFKBIA is affected by (+)-artemisinin [PMID 18463201]; (+)-catechin [PMID 19557821, 24763279]; (-)-demecolcine [PMID 23649840]; (-)-epigallocatechin 3-gallate [PMID 19557821]; (1->3)-beta-D-glucan [PMID 11527995, 12628480, 12721113, 12879239, 18694995]; (20S)-ginsenoside Rh2 [PMID 32762018]; (R,R,R)-alpha-tocopherol [PMID 25551565]; (S)-colchicine [PMID 17029595]; 1'-acetoxychavicol acetate [PMID 15905586]; 1,4-phenylenediamine [PMID 26784575]; 1,8-cineole [PMID 23872422]; 1-bromopropane [PMID 16815550]; 15-deoxy-delta(12,14)-prostaglandin J2 [PMID 15498850, 23688403]; 15-oxo-ETE [PMID 25450232]; 17beta-estradiol [PMID 12574206, 14699072, 16298037, 19153601, 20600708, 22219637 and 2 more]; 17beta-hydroxy-5alpha-androstan-3-one [PMID 29581250]; 18alpha-glycyrrhetinic acid [PMID 24613819]; 2,2',4,4'-Tetrabromodiphenyl ether [PMID 26808241]; 2,2,2-trichloroethanol [PMID 36423715]; 2,3,7,8-tetrachlorodibenzodioxine [PMID 11007951, 20106945, 20159946, 21632981, 26238291, 33387578]; 2-(2-amino-3-methoxyphenyl)chromen-4-one [PMID 19132243]; 2-Hydroxy-6-(8,11,14-pentadecatrienyl)benzoic acid [PMID 18349320]; 2-acetamidofluorene [PMID 11960367]; 2-tert-butylhydroquinone [PMID 35724838]; 2-trans,6-trans,10-trans-geranylgeranyl diphosphate [PMID 17075836].
NFKBIA is affected by 3,3',5-triiodo-L-thyronine [PMID 33476690]; 3-(1H-indol-3-yl)propanoic acid [PMID 23499788]; 3-isobutyl-1-methyl-7H-xanthine [PMID 26806094, 28628672, 33476690]; 4,4'-sulfonyldiphenol [PMID 28916285]; 4-(N-nitrosomethylamino)-1-(3-pyridyl)butan-1-one [PMID 18508827]; 4-hydroxyphenyl retinamide [PMID 16230421]; 4-phenylbutyric acid [PMID 28245985]; 5-aza-2'-deoxycytidine [PMID 16763620, 19151715]; 5-fluorouracil [PMID 10891390, 12941601, 16337965, 16637064, 16929163, 26310874]; AH23848 [PMID 19407222]; ATP [PMID 24149798]; Alkannin [PMID 30924981]; Arsenic Trioxide [PMID 11739184, 12560223, 15476326, 15547942, 16174796, 18575716 and 9 more]; Atractylodin [PMID 34152691]; B 581 [PMID 12085227]; BAY11-7085 [PMID 17636246]; Bardoxolone methyl [PMID 35724838]; Berbamine [PMID 19960011]; Bergenin [PMID 34499403]; CD437 [PMID 16024638]; CGP 52608 [PMID 28238834]; Ca ++ [PMID 24068670]; Calcimycin [PMID 17588137, 19416633, 19665545, 21515303, 22322153, 23535185 and 1 more]; Carnosol [PMID 20116392]; Chikusetsusaponin-IV [PMID 31004595].
NFKBIA is affected by Chitosamine [PMID 12681956, 18080321]; Copper [PMID 18615482, 24690739, 30911355]; Cryptotanshinone [PMID 28600121]; DDE [PMID 19545618]; Delta(9)-tetrahydrocannabinol [PMID 18556036, 32103029]; Destruxin B [PMID 22465936]; Dithiothreitol [PMID 19509257, 20584749]; Evodiamine [PMID 15710601, 20005289]; FREE Fe [PMID 33285147]; Fraxinellone [PMID 25448682]; Geraniin [PMID 28590547]; Gingerenone A [PMID 28513976]; Glucosamine [PMID 12681956, 18080321]; Glucose [PMID 17065336, 19132243, 19557821, 24971582, 30101366]; HEME [PMID 23355332]; Honokiol [PMID 36470525]; Iron [PMID 33285147]; Itraconazole [PMID 23688403]; KT 5823 [PMID 35122928]; L-ascorbic acid [PMID 17879260, 25305479, 25551565]; L-proline betaine [PMID 32417162]; LY294002 [PMID 21173233, 24085292, 25271104, 25656647]; Lucidone [PMID 23712098]; Luliconazole [PMID 23688403]; Mercury [PMID 11437639].
NFKBIA is affected by N(alpha)-methyl-L-tryptophan [PMID 31054353]; N,N,N',N'-tetrakis(2-pyridylmethyl)ethylenediamine [PMID 12756304, 18615482]; N-acetyl-L-cysteine [PMID 15949477, 17395010, 21741372, 28600121, 31518571, 33030807 and 1 more]; N-benzyloxycarbonyl-L-leucyl-L-leucyl-L-leucinal [PMID 11698246, 11835394, 12883408, 15477007, 17644113, 20005289 and 3 more]; N-methyl-4-phenylpyridinium [PMID 31299241, 34427876]; N-methyl-N'-nitro-N-nitrosoguanidine [PMID 22001597]; N-nitrosodimethylamine [PMID 17547211]; N-tosyl-L-phenylalanyl chloromethyl ketone [PMID 10381628, 12574206]; NS-398 [PMID 12517972]; Nicotine [PMID 20943775, 34171359, 34890707]; PP2 [PMID 17671207]; Piplartine [PMID 26026911, 31518571]; Resveratrol [PMID 10910059, 12716675, 15489888, 15588712, 15589480, 15965080 and 19 more]; Rosiglitazone [PMID 11397815, 33476690]; Rosmarinic Acid [PMID 33476690]; S-(1,2-dichlorovinyl)-L-cysteine [PMID 35811015]; S3I-201 [PMID 20943775]; SB 203580 [PMID 19132243, 33030807]; SB-202190 [PMID 28600121]; SM-164 [PMID 22241084]; Salinomycin [PMID 32822738]; Salmeterol xinafoate [PMID 15536434]; Schizandrin A [PMID 32057180]; Selenium [PMID 21481475]; Silver [PMID 22342292, 26014281].
NFKBIA is affected by Sodium salicylate [PMID 16936242]; TDZD-8 [PMID 24824809]; Tanshinone I [PMID 30268796]; Tylophorine [PMID 19284764]; U0126 [PMID 22387281, 23423712, 26056802]; Vitamin E [PMID 15081873, 19244175]; Xanthorrhizol [PMID 34664399]; Y-27632 [PMID 17322126]; Zinc deficiency [PMID 16606632, 17029595, 18615482]; [6]-Shogaol [PMID 23899529]; acetaldehyde [PMID 10799556, 15698409, 17952619, 19110045, 23416264]; acetylleucyl-leucyl-norleucinal [PMID 15930313, 17291458, 18606398]; acetylsalicylic acid [PMID 10480951, 14753751, 15036249, 15188000, 15489888, 15770215 and 6 more]; acrolein [PMID 15650393]; adenosine [PMID 24224954]; afimoxifene [PMID 19153601]; aflatoxin B1 [PMID 27153756]; albuterol [PMID 18362475]; all-trans-retinoic acid [PMID 17107666, 23724009, 33167477]; alpha phellandrene [PMID 25075043]; alvocidib [PMID 15039284]; amifostine [PMID 19010997]; amiloride [PMID 12107048]; amiodarone [PMID 19774075, 25073960]; ammonium chloride [PMID 24085292].
NFKBIA is affected by amorolfine [PMID 23688403]; andrographolide [PMID 35724838]; anethole [PMID 10871845, 21212515]; anthra[1,9-cd]pyrazol-6(2H)-one [PMID 18507870, 33030807]; antimony(0) [PMID 17547211]; antroquinonol [PMID 25656647]; apigenin [PMID 15322261, 16934226, 24148603, 36350155]; apocynin [PMID 16845898]; aprepitant [PMID 30145367]; aripiprazole [PMID 31476115]; aristolochic acids [PMID 21453692]; arsenite(3-) [PMID 10775461, 10967126, 20199942, 22387281]; artenimol [PMID 20152819]; astilbin [PMID 29471006]; astragaloside IV [PMID 33285147, 36322813]; atrazine [PMID 22378314, 25929836]; azadirachtin A [PMID 20429769]; bathocuproine disulfonic acid [PMID 11006087]; belinostat [PMID 18223231]; benzene [PMID 15050406, 20359517, 30300410]; benzene-1,2,4-triol [PMID 24530881]; benzo[a]pyrene [PMID 16269432, 21569818, 22228805, 26238291, 27195522]; benzo[a]pyrene diol epoxide I [PMID 19150397, 20018196]; benzo[b]fluoranthene [PMID 16269432]; berberine [PMID 34427876].
NFKBIA is affected by beta-D-glucosamine 6-sulfate [PMID 21877189]; beta-Elemonic acid [PMID 33878321]; beta-endorphin [PMID 22258905]; beta-naphthoflavone [PMID 32151702]; biochanin A [PMID 22387535]; bis(2-chloroethyl) sulfide [PMID 20143454]; bisphenol A [PMID 25181051, 25594700, 26512966, 27522653, 28628672, 28709031 and 3 more]; bisphenol F [PMID 28628672, 31601247]; bleomycin A2 [PMID 19429264]; bortezomib [PMID 15039284, 15543232, 17895889, 18089816, 18223231, 18718063 and 3 more]; brazilein [PMID 23707804]; bromoacetate [PMID 19753638]; butenafine [PMID 23688403]; cadmium atom [PMID 21481475, 26514923, 33040242]; cadmium dichloride [PMID 15240131, 17391980, 31077537, 33129824, 35122928, 35983679]; cadmium molecular entity [PMID 23499788]; cadmium selenide [PMID 22342292]; calcitriol [PMID 18515093]; cannabidiol [PMID 27932991, 30096889, 33244087]; capsaicin [PMID 12214859, 16540674, 22171160]; capsiate [PMID 12115659]; carbonyl cyanide p-trifluoromethoxyphenylhydrazone [PMID 16039398]; carboplatin [PMID 15120608]; carnosic acid [PMID 25271104]; casticin [PMID 27862857].
NFKBIA is affected by celecoxib [PMID 15489888]; ceritinib [PMID 35803438]; chelator [PMID 30911355]; chlorobenzene [PMID 18645721]; chloropicrin [PMID 26352163]; chloroquine [PMID 24085292, 30821613]; choline [PMID 17616785]; chondroitin sulfate [PMID 17879260]; chromium(6+) [PMID 25448439]; chrysin [PMID 18377686, 21515303, 30016632, 30578657]; ciglitazone [PMID 12517972]; cilostazol [PMID 20131233]; cisplatin [PMID 21151649, 26546572, 27594783, 29471006, 32762018, 32991863]; clenbuterol [PMID 15502056]; cobalt dichloride [PMID 17034590, 19101624, 22472292, 25803856]; copper(II) sulfate [PMID 19549813]; cordycepin [PMID 24346509, 31746344]; corosolic acid [PMID 28506699]; cortisol [PMID 25763180, 33476690]; coumestrol [PMID 19167446]; cremastranone [PMID 24752613]; crocidolite asbestos [PMID 17322126, 17331233, 18687144, 24160326, 25351596, 25757056]; crotonaldehyde [PMID 20471460]; cudraflavone B [PMID 23881456]; curcumin [PMID 12216086, 15489888, 16023083, 16219905, 16243823, 16678799 and 11 more].
NFKBIA is affected by cycloheximide [PMID 11007951, 15330761, 16637064, 21692457, 22258905]; cyclosporin A [PMID 15286717]; cysteine protease inhibitor [PMID 24085292]; cytochalasin D [PMID 17029595]; decabromodiphenyl ether [PMID 33675858]; deferiprone [PMID 33285147]; deguelin [PMID 17015749, 22623043, 28529457]; deoxycholic acid [PMID 17644113]; deoxynivalenol [PMID 18485432]; dexamethasone [PMID 12732289, 12782123, 15489888, 15963473, 19891978, 20032058 and 12 more]; diallyl disulfide [PMID 23663050]; diallyl trisulfide [PMID 23663050, 24788927, 25205294, 25927362]; dibenz[a,h]anthracene [PMID 16269432]; dibenzo[a,l]pyrene [PMID 16269432]; dichloromethane [PMID 20359517]; diclofenac [PMID 15489888]; dieldrin [PMID 31068361]; diethyl maleate [PMID 35724838]; digitoxin [PMID 15136726]; dimethyl sulfoxide [PMID 21878375]; diminazene diaceturate [PMID 26862037]; dioscin [PMID 24680847]; diosgenin [PMID 16331273]; dioxygen [PMID 9728040, 11034997, 14652683, 17671207, 23452621, 24205000]; dipotassium bis[mu-tartrato(4-)]diantimonate(2-) trihydrate [PMID 17547211].
NFKBIA is affected by disulfiram [PMID 24690739]; dobutamine [PMID 15502056]; doxazosin [PMID 12771931]; doxorubicin [PMID 15571967, 15870702, 15899819, 17542780, 17935137, 18463201 and 1 more]; emamectin benzoate [PMID 36269090]; emodin [PMID 16045814]; endosulfan [PMID 32044604]; eriodictyol [PMID 20438634]; erlotinib hydrochloride [PMID 27738319]; etacrynic acid [PMID 35724838]; ethanol [PMID 26220687]; ethylbenzene [PMID 20359517]; etoposide [PMID 12637521, 17935137]; fasudil [PMID 30924981]; fenofibrate [PMID 20580385, 25545733]; fentanyl [PMID 22258905]; flavone [PMID 17643414]; fluorocarbon [PMID 21933601]; fluticasone [PMID 15536434]; folic acid [PMID 16361273, 16845898, 26056802, 26381932, 26968494]; formaldehyde [PMID 17938736, 23649840]; formononetin [PMID 22387535]; fullerene [PMID 22342292]; fulvestrant [PMID 16298037, 27522653, 31601247]; galangin [PMID 23535185].
NFKBIA is affected by gemcitabine [PMID 20523344]; genistein [PMID 20816778, 22387535, 23452621]; gingerol [PMID 17454143]; glycyrrhizinic acid [PMID 29452068]; gold molecular entity [PMID 30096344]; graphene oxide [PMID 30239936]; guggulsterone [PMID 15322087]; helenalin [PMID 16024638]; heterocyclic compound [PMID 26683377]; histamine [PMID 29452068]; homocysteine [PMID 16845898, 17586618, 24224954]; hyaluronic acid [PMID 17879260]; hydrogen peroxide [PMID 9434740, 14753751, 15081873, 15142122, 16284289, 16395278 and 10 more]; hydrolysable tannin [PMID 15976037]; hydroquinone [PMID 23288922, 30090394]; hydroxychloroquine [PMID 25321315]; hydroxysafflor yellow A [PMID 32705535]; hydroxyurea [PMID 18647660]; ibrutinib [PMID 25049379, 26254443]; ibuprofen [PMID 9890559, 15489888]; imatinib methanesulfonate [PMID 21935477]; indirubin-3'-monoxime [PMID 18958680]; indole-3-butyric acid [PMID 23499788]; indole-3-methanol [PMID 15811958]; indometacin [PMID 17873517, 28628672].
NFKBIA is affected by indoprofen [PMID 34755645]; ionomycin [PMID 15477007, 25073960]; irinotecan [PMID 18182997]; iron dichloride [PMID 35984750]; iron(2+) sulfate (anhydrous) [PMID 17879260]; isoliquiritigenin [PMID 15729620]; kaempferol [PMID 17184768, 20438634, 30769083]; ketoconazole [PMID 23688403]; lactacystin [PMID 17644113]; leflunomide [PMID 28988120]; lipopolysaccharide [PMID 1970628, 9102164, 10188978, 10755711, 10820281, 10975854 and 186 more]; lithium chloride [PMID 24085292]; lithocholic acid [PMID 18515093, 31472180]; lonafarnib [PMID 15090542]; loperamide [PMID 22258905]; luteolin [PMID 15322261, 19557821, 25448439, 33675858]; luzindole [PMID 26283214]; lycopene [PMID 25551565]; mangiferin [PMID 15161907]; masoprocol [PMID 17395008]; melamine [PMID 22915474]; melatonin [PMID 26283214]; melittin [PMID 15529353, 17067557, 18507870, 22926441]; meloxicam [PMID 34755645]; menadione [PMID 23410634].
NFKBIA is affected by metformin [PMID 21054339]; methadone [PMID 22258905]; methamphetamine [PMID 26283214, 27323860, 32916201]; methylarsonous acid [PMID 20886546]; methylisothiazolinone [PMID 29110394]; mevalonic acid [PMID 17075836, 17322126]; microcystin-LR [PMID 23970801]; mifepristone [PMID 20363256, 25763180]; morphine [PMID 17542780, 19070643, 22258905, 24068670]; muramyl dipeptide [PMID 18413660]; nickel dichloride [PMID 16982623, 17312168, 17547211, 24080332, 25803856, 30016632]; nickel sulfate [PMID 16780908, 17636246, 19101624, 22714537]; niclosamide [PMID 20215516, 26116531, 27492973]; nitrogen mustard [PMID 17204746]; nitroprusside [PMID 17067557, 18507870]; notoginsenoside R1 [PMID 9102164, 25738436]; o-anisidine [PMID 28089782]; o-xylene [PMID 20359517]; ochratoxin A [PMID 30763683]; oleanolic acid [PMID 26612655, 32894642, 34364837]; osthole [PMID 22503731]; oxidopamine [PMID 20851755, 31247335]; ozone [PMID 23033980, 23665308, 31476115, 33383130, 35430440]; paclitaxel; paracetamol [PMID 17093179].
NFKBIA is affected by paraquat [PMID 16328009, 20851755, 21463325, 25177032, 27442881, 28480221 and 4 more]; parthenolide [PMID 18413660, 18463201, 19303104]; patchouli alcohol [PMID 23348408]; pentachlorophenol [PMID 35550411]; perfluorooctane-1-sulfonic acid [PMID 32790152]; perfluorooctanoic acid [PMID 22322153, 32790152]; pevonedistat [PMID 22110742, 24634471]; phenethyl isothiocyanate [PMID 20423518, 23724058]; phenylarsine oxide [PMID 25417048]; phenylbutazone [PMID 15489888]; phenytoin [PMID 15948689]; phorbol 13-acetate 12-myristate [PMID 9434740, 12115659, 15330761, 15477007, 15502056, 16174796 and 32 more]; piperine [PMID 21354279]; platycodin D [PMID 16631160, 24854572, 27743553]; poly(I:C) [PMID 18779317, 20932985, 23688403]; polysaccharide [PMID 15894585, 25305479]; potassium dichromate [PMID 20619327]; progesterone [PMID 17437195, 18037150, 21795739]; prostaglandin E2 [PMID 22188298]; pterostilbene [PMID 18852136]; pyranone [PMID 21296074]; pyrrolidine dithiocarbamate [PMID 9434740, 11006087, 11739238]; quercetin [PMID 15930438, 17184768, 17588137, 18852136, 18982426, 19557821 and 9 more]; quinomethionate [PMID 15387888]; quizartinib [PMID 30821613].
NFKBIA is affected by raloxifene hydrochloride [PMID 14699072, 16298037, 19059307]; rimexolone [PMID 20363256]; ritonavir [PMID 16174765]; romidepsin [PMID 18223231]; rotenone [PMID 17395008, 24316229, 32392329]; rubimaillin [PMID 23466342]; rutin [PMID 19557821]; sappanchalcone [PMID 21963806]; scoparone [PMID 16376386]; sesquiterpene [PMID 30672058]; shikimic acid [PMID 31048002]; silibinin [PMID 24707119]; silicon dioxide [PMID 23221170, 24844442, 25351596, 25895662]; silver molecular entity [PMID 30096344]; simvastatin [PMID 17075836, 17277159, 18463201, 18826357]; sirolimus [PMID 15571967, 18789402]; sirtinol [PMID 21745208]; sodium arsenite [PMID 10799907, 10896383, 11835394, 11835400, 16497974, 21761924 and 7 more]; sodium fluoride [PMID 25540590, 28012895]; sulfasalazine [PMID 9486988, 11786414, 15494508, 17051331, 19365232, 20823682]; sulforaphane [PMID 31838189, 35724838]; sulindac [PMID 11591705, 15489888, 18059344, 18575716, 19526344]; sulindac sulfide [PMID 11912124, 12085227]; sulindac sulfone [PMID 18059344]; surfactin peptide [PMID 20833156].
NFKBIA is affected by tacrolimus hydrate [PMID 16181452]; tamoxifen [PMID 14699072, 15489888, 16298037, 19059307]; tanespimycin [PMID 22810956]; tebufenpyrad [PMID 33512557]; telmisartan [PMID 22124178]; temozolomide [PMID 17638900]; terbinafine [PMID 23688403]; teriflunomide [PMID 9973483]; tert-butyl hydroperoxide [PMID 15336504, 23410634]; tetraphene [PMID 23396138]; tetrathiomolybdate(2-) [PMID 24225134]; thalidomide [PMID 15687330, 16288038]; theophylline [PMID 11770011, 12065913]; thiopental [PMID 12883408]; titanium dioxide [PMID 22342292, 22352400, 23380242, 31068539, 32004531]; toluene [PMID 20359517, 28245982]; tributylstannane [PMID 27678064]; trichloroethene [PMID 20359517, 33387578]; trichostatin A [PMID 15899819]; tris(2-butoxyethyl) phosphate [PMID 29024780]; troglitazone [PMID 15949477, 19631733]; trovafloxacin [PMID 32035082, 35537566]; ursolic acid [PMID 26134000]; valproic acid [PMID 15799026, 23179753, 25979313, 28001369, 29154799]; vanadyl sulfate [PMID 10521501, 10873158, 11943669].
NFKBIA is affected by vincaleukoblastine [PMID 17029595]; vorinostat [PMID 16377638, 17681667, 19509267]; wedelolactone [PMID 25450232]; withaferin A [PMID 20438634]; wortmannin [PMID 15142122, 17935137, 20005289, 24085292]; zerumbone [PMID 16007145]; zinc acetate [PMID 21974847, 24080332]; zinc oxide [PMID 20194077]; zinc protoporphyrin [PMID 20131233]; zinc pyrithione [PMID 21424779]; zinc sulfate [PMID 16606632]; zoledronic acid [PMID 24714768].
NFKBIA is in a complex with GSK3B; IKBKB [PMID 9751059]; NFKB2 [PMID 14743216]; NFKBIB [PMID 14743216]; RELA [PMID 9135156, 9738011, 9751059, 11973130, 12620219, 12972430 and 3 more]; RORA; XPO1.